Sphingomyelin and ceramide metabolism

Organism: Toxoplasma gondii ME49
Source: Library of Apicomplexan Metabolic Pathways (LAMP)

Sphingolipids are a class of lipids which possesses sphingoid bases such as sphingosine as backbone. Like other membrane phospholipids, sphingolipids are ampipathic possessing hydrophilic heads and hydrophobic tails. Sphingolipids are important in various cell signalling processes as first and second messengers including cell proliferation, differentiation and apoptosis in higher eukaryotes. They are also important constituents of lipid rafts of cell membranes. The simplest sphingolipids is ceramide which has very limited hydrophilicity as it only has 2 hydroxyl groups and no other polar groups are present. In addition to its role in signalling processes, it is also the precursor for the biosynthesis of other complex sphingolipids [1]. Animals possess two different types of these complex sphingolipids, which are sphiongophospholipids and glycosphingolipids respectively. The main sphingophospholipid in mammals is sphingomyelin. Sphingomyelin possesses a phosphocholine group attached to the ceramide backbone. The glycosphingolipids are molecules which have sugar residues attached to the ceramide backbone. The three different types of glycosphingolipids are cerebrosides (1 sugar moiety attached to hydroxyl-group in ceramide), globosides (more than 1 sugar groups attached to ceramide) and gangliosides (at least 1 N-acetylneuraminic acid residue is attached to the sugar chain). In contrast to animals, inositol phosphorylceramide is generated from ceramide in plants, fungi and kinetoplastids such as Trypanosoma and Leishmania [2].
There are biochemical evidence available in both Plasmodium falciparum and Toxoplasma gondii to suggest the presence of sphingomyelin and ceramide metabolism pathway. The study conducted with P. falciparum sphingomyelin synthase inhibitors showed that it inhibits blood-stage parasite growth and alters the tubovesicular structure [3]. Further evidence demonstrated that the tubovesicular structure development does not require de novo ceramide biosynthesis [4]. The sphingomyelin synthase utilises ceramide derived from host sphingolipids via the action of the enzyme sphingomyelinase (sphingomyelin phosphodiesterase). The inhibition of this enzyme has resulted in the inhibition of intra-erythrocyte stage P. falciparum growth [5]. In addition, inhibition with fumonisin B1, inhibitor of sphingosine N-acyltransferase has not affected production of glycosphingolipids, suggesting it can also occur independent of de novo ceramide biosynthesis. The use of myriocin and cycloserine, inhibitors of serine C-palmitoyltransferase has led to reduction in levels of glycosphingolipid generation and also led to reduction in parasite multiplication levels to certain extent. This suggested the importance of de novo synthesis pathway in parasite cultures [4]. The inhibition of ceramide glucosyltransferase (glucosylceramide synthase) with threo-PPMP has resulted in the depletion of glucosylceramides and resulted in inhibition of intra-erythrocyte parasite growth. This is also suggested to be a good drug-target in P. falciparum [6]. The enzymes sphingomyelinase and glucosylceramide synthase are also included in the MPMP sphingomyelin and ceramide metabolism pathway reconstruction.
Although understanding of sphingolipid biosynthesis in T. gondii is not as advanced as in the case of P. falciparum, the presence of de novo ceramide biosynthesis pathway was demonstrated. This study also confirmed that the glycosphingolipids produced are of globo-type [7]. The incorporation of radio-labelled UDP-galactose was also observed in T. gondii and P. falciparum [8], although the genes for enzyme catalysing this reaction, ceramide galactosyltransferase was not identified in either genomes. The inhibition of in vitro replication of T. gondii with aureobasidin A, an inhibitor of inositol phosphorylceramide synthase (catalyses conversion of ceramide to inositol phosphorylceramide in plants and fungi) is an interesting finding [9] and may suggest the presence of both animal and plant/fungi forms of sphingolipids. The absence of any cytotoxic effects in host cells suggests that this inhibition as an effective drug target. The gene for IPC synthase is not identified in T. gondii genome. As it is not possible to confirm the presence of enzymatic activities of ceramide galactosyltransfearse and IPC synthase in the parasite with the evidence available, these enzymes are not incorporated into the metabolic pathway map below.

Sources and fates of metabolites:
- substrate Palmitoyl-CoA, from Fatty acid elongation in the ER
- substrate Fatty acid, from Fatty acid biosynthesis in the apicoplast, Fatty acid elongation in the cytosol, Fatty acid elongation in the ER, Host
- substrate Serine, from Glycine, serine and cysteine metabolism
- substrate Glucose-1P, from Glycolysis
- substrate CDP-Choline, from Phosphatidylcholine metabolism
- product Choline phosphate, used in Phosphatidylcholine metabolism
- substrate Phosphatidylcholine, from Phosphatidylcholine metabolism
- product 1,2-Diacylglycerol, used in Phosphatidylethanolamine and phosphatidylserine metabolism
- substrate Sphingomyelin, from Host
- product Sphingomyelin/Glucosylceramide, used in Membranes

Enzymes:
- 3-dehydrosphinganine reductase; EC Number: 1.1.1.102; Gene id: TGME49_304470
- Sphingolipid delta-4 desaturase; EC Number: 1.14.-.-; Gene id: TGME49_237200
- Sphingosine N-acyltransferase; EC Number: 2.3.1.24; Gene id: TGME49_283710; Protein localisation: Apicoplast; Membrane; Localisation data source: Previous publication; GO annotation
- Sphingosine N-acyltransferase; EC Number: 2.3.1.24; Gene id: TGME49_316450
- Serine C-palmitoyltransferase; EC Number: 2.3.1.50; Gene id: TGME49_290970
- Serine C-palmitoyltransferase; EC Number: 2.3.1.50; Gene id: TGME49_290980
- Ceramide glucosyltransferase; EC Number: 2.4.1.80; Gene id: TGME49_277970; Protein localisation: Endoplasmic reticulum; Localisation data source: Previous publication
- UTP-glucose-1-phosphate uridylyltransferase; EC Number: 2.7.7.9; Gene id: TGME49_264780
- Sphingomyelin synthase; EC Number: 2.7.8.27; Gene id: TGME49_246490
- Ceramide cholinephosphotransferase; EC Number: 2.7.8.3; Gene id: TGME49_247360
- Sphingomyelin phosphodiesterase; EC Number: 3.1.4.12; Gene id: TGME49_249030; Protein localisation: Mitochondrion; Localisation data source: Previous publication
- Sphingomyelin phosphodiesterase; EC Number: 3.1.4.12; Gene id: TGME49_271120
- Long-chain-fatty-acid-CoA ligase; EC Number: 6.2.1.3; Gene id: TGME49_243800; Protein localisation: Cytosol; Localisation data source: Previous publication
- Long-chain-fatty-acid-CoA ligase; EC Number: 6.2.1.3; Gene id: TGME49_247760; Protein localisation: Mitochondrion; Localisation data source: Previous publication
- Long-chain-fatty-acid-CoA ligase; EC Number: 6.2.1.3; Gene id: TGME49_297220
- Long-chain-fatty-acid-CoA ligase; EC Number: 6.2.1.3; Gene id: TGME49_310080; Protein localisation: Cytosol; Localisation data source: Previous publication
- Long-chain-fatty-acid-CoA ligase; EC Number: 6.2.1.3; Gene id: TGME49_310150; Protein localisation: Mitochondrion; Localisation data source: Previous publication
- Glycolipid transfer protein; EC Number: none; Gene id: TGME49_223110; Protein localisation: Cytosol; Localisation data source: Previous publication; GO annotation
- Neutral-sphingomyelinase activator; EC Number: none; Gene id: TGME49_263000; Protein localisation: Cytoplasm-nuclear; Localisation data source: Previous publication
